PR:000000019
Homo sapiens, iPTMnet

Substrates (phosphorylation sites) (1):
- ESR1 (estrogen receptor 1): S118 (PRO); PMID 17615152
